Organism: Homo sapiens
Assembly: Hetero 35-mer

Components:
1. PSMA7 (Proteasome subunit alpha type-7, UniProt O14818), 2 copies
2. PSMB1 (Proteasome subunit beta type-1, UniProt P20618), 2 copies
3. PSMA1 (Proteasome subunit alpha type-1, UniProt P25786), 2 copies
4. PSMA2 (Proteasome subunit alpha type-2, UniProt P25787), 2 copies
5. PSMA3 (Proteasome subunit alpha type-3, UniProt P25788), 2 copies
6. PSMA4 (Proteasome subunit alpha type-4, UniProt P25789), 2 copies
7. PSMA5 (Proteasome subunit alpha type-5, UniProt P28066), 2 copies
8. PSMB4 (Proteasome subunit beta type-4, UniProt P28070), 2 copies
9. PSMB6 (Proteasome subunit beta type-6, UniProt P28072), 2 copies
10. PSMB5 (Proteasome subunit beta type-5, UniProt P28074), 2 copies
11. PSMB3 (Proteasome subunit beta type-3, UniProt P49720), 2 copies
12. PSMB2 (Proteasome subunit beta type-2, UniProt P49721), 2 copies
13. PSMA6 (Proteasome subunit alpha type-6, UniProt P60900), 2 copies
14. PSME1 (Proteasome activator complex subunit 1, UniProt Q06323), 4 copies
15. PSMB7 (Proteasome subunit beta type-7, UniProt Q99436), 2 copies
16. PSME2 (Proteasome activator complex subunit 2, UniProt Q9UL46), 4 copies

EC: 3.4.25.1
PDB structures: 8CXB, 7NAO
EMDB maps: EMD-24276
Evidence: physical interaction evidence used in manual assertion (ECO:0000353); intact:EBI-52320009
References: PMID 35714770, PMID 35858375, PMID 33498876, PMID 26892607

Complex: PA28-alphabeta single-capped 20S proteasome complex
Complex Portal accession: CPX-9002
Also called: PA28-20S complex; Proteasome activator 28 alpha-beta - 20S Proteasome complex; 11S regulator - 20S complex; Multicatalytic protease activator - 20S Proteasome complex; Proteasome activator 28 - 20S Proteasome complex; Reg-alpha-Reg-beta 20S complex

Multi-enzyme complex that functions as the primary degradation machinery for the selective turnover of surplus or damaged proteins within the cell. The core contains the protease active sites (chymotrypsin-like, trypsin-like and peptidylglutamyl-peptide hydrolyzing) that perform the proteolysis reactions in an internal chamber. Regulatory particles referred to as 'caps' act as a discriminating gateway for potential substrates. This complex is formed upon the endogenous proteasomal activator, PA28, a 28 kDa protein binding to the 20S proteasome (CPX-8806). PA28 exists as three highly homologous isoforms, alpha, beta and gamma (Q06323, Q9UL46 and P61289 respectively). The three subunits differ significantly in their biochemical and biological properties. PA28-alpha and PA28-beta favour the release of peptide products by the proteasome and are specifically involved in optimizing MHC class 1 antigen presentation. PA28-alpha and PA28-beta bind in an ATP-independent manner to either one (single-cap, this complex) or both ends (double-capped, CPX-8842) of the of the 20S proteasome, but the efficiency of substrate processing by single and double-capped proteasomes in not known. Binding of the activator modifies the 20S peptidase and opens its outer alpha-ring gates allowing substrate entry to the antechamber through an internal activation loop. Regulates protein degradation either in a regulated manner upon specific molecular cues or acts on damaged and disordered proteins. Plays a key role under oxidative stress conditions to degrade damaged and unfolded proteins and is up-regulated by interferon-gamma during antigen presentation. Tumorigenesis of PA28-alpha is unclear but up-regulation of the subunit is associated with several cancers, including ovarian, prostate and oral squamous cell carcinoma (OSCC), and interestingly, silencing it suppressed OSCC cell growth and metastasis.

Properties: Complex comprised of the 20S proteasome, a four-ringed stacked barrel comprised of 14 alpha (1-7) and 14 beta (1-7) subunits and a PA28 heptamer, which exists in heteroheptameric and homoheptameric forms. The homoheptameric PA28 is thought to be composed of PA28-gamma units, while the heteroheptameric form is though to exist in both a 4-alpha/3-beta arrangement as well as a 3-alpha/4-beta arrangement of which the latter is suspected to have higher 20S affinity in the cell. The two seven-membered rings surrounding the catalytic inner chamber of the 20S proteasome are composed of beta subunits of which only beta-1 (P28072), beta-2 (Q99436) and beta-5 (P28074) have retained catalytic activity. Alpha subunits form two seven-membered outer rings which allow substrate entry. Entry to the 20S inner chamber is sealed by intertwining extended N-termini of the seven alpha subunits in the resting state, but binding to PA28 shifts the N-termini, opening the gate to substrate entry. PA28-alpha subunit interacts with the 20S at three sites, alpha-2 (P25787), alpha-5 (P28066) and alpha-7 (P25788). PA28-beta subunit interacts with the 20S at four sites, of which three are at alpha-3 (P25789), alpha-4 (O14818) and alpha-6 (P25786).

Gene Ontology: proteasome storage granule (GO:0034515); proteasome complex (GO:0000502); cytoplasm (GO:0005737); response to oxidative stress (GO:0006979); regulation of proteasomal protein catabolic process (GO:0061136); cellular response to type I interferon (GO:0071357); peptidase activity (GO:0008233)